Caption: Ornithine metabolic pathway. OAT ornithine aminotransferase, ASA argininosuccinic acid
Paper: The Proline/Citrulline Ratio as a Biomarker for OAT Deficiency in Early Infancy. Monique G. M. de Sain-van der Velden, et al. JIMD Rep. 2012;6:95-99. PMC3565682, F1
Pathway figure: Ornithine metabolic pathway
